Class: voltage-gated ion channel

Ligands:
Endogenous: arachidonic acid (activator, agonist; pEC50 6.3; human; PMID 11306688)
Endogenous: Mg2+ (channel blocker, antagonist; pKd 5.0; human; PMID 7969496)
Endogenous: putrescine (channel blocker, antagonist; human; PMID 7969496)
Endogenous: spermidine (channel blocker, antagonist; human; PMID 7969496)
Endogenous: spermine (channel blocker, antagonist; human; PMID 7969496)
Endogenous: H+ (gating inhibitor, antagonist; pKi 6.8-6.8; human; PMID 10200419, 10896660)
Endogenous: H+ (gating inhibitor, antagonist; pKi 6.7-7.4; human; PMID 7576658, 10200419)
tenidap (activator, agonist; pEC50 5.9-6.4; human; PMID 11821021)
Ba2+ (channel blocker, antagonist; pIC50 5.2; mouse; PMID 8013643, 7926018)
Ba2+ (channel blocker, antagonist; pIC50 5.0; human; PMID 12032359, 8051145, 8034048)
Cs+ (channel blocker, antagonist; pIC50 5.0; mouse; PMID 8013643, 7926018)
Cs+ (channel blocker, antagonist; pKi 1.3-4.5; human; PMID 8051145)
SCH-23390 (channel blocker, antagonist; human; PMID 12065762)
Zn2+ (channel blocker, antagonist; human; PMID 7576658)
tetraethylammonium (channel blocker, antagonist; pKi 4.2; human; PMID 8051145)
rose bengal (photoactivated) (gating inhibitor, antagonist; mouse; PMID 8524851)

Target: Kir2.3
Family: Inwardly rectifying potassium channels (KIR)
Genes: human KCNJ4; mouse Kcnj4; rat Kcnj4